Pathway figure: Proposed biosynthetic pathway of hypericin
Paper: Comparative Transcriptome Reconstruction of Four Hypericum Species Focused on Hypericin Biosynthesis. Miroslav Soták, et al. Front Plant Sci. 2016;7:1039. PMC4942478, F1
